Compound: (24S)-Cholest-5-ene-3beta,7alpha,24-triol
KEGG compound C15518
Also called: 5-Cholesten-3beta,7alpha,24(S)-triol

[Properties]
* Formula: C27H46O3
* Exact mass: 418.3447
* Mol weight: 418.65

[Reactions]
* Cerebrosterol + [Reduced NADPH---hemoprotein reductase] + Oxygen <=> (24S)-Cholest-5-ene-3beta,7alpha,24-triol + [Oxidized NADPH---hemoprotein reductase] + H2O (R07208, EC 1.14.14.26)
* (24S)-Cholest-5-ene-3beta,7alpha,24-triol + NAD+ <=> 7alpha,24-Dihydroxy-4-cholesten-3-one + NADH + H+ (R08721, EC 1.1.1.181)

[Pathways]
* Primary bile acid biosynthesis (map00120)

[Classification]
* Lipids > ST  Sterol lipids > ST04 Bile acids and derivatives > ST0403 C27 bile acids, alcohols, and derivatives

[Cross-references]
* PubChem: 17396510
* ChEBI: 37640
* LIPIDMAPS: LMST04030168
* J-GLOBAL: J1.343.556A
